Text mining of the figure suggests these Homo sapiens genes: RPE65, LRAT, RPE

Caption: Retinoid cycle of retina. The visual chromophore 11-cis-retinal forms a covalent Schiff base with lysine 296 (Lys 296) of opsin. Vision is initiated when a photon is captured by 11-cis-retinal; as a result, the chromophore is isomerized to all-trans-retinal. With all-trans-retinal still covalently bound to opsin, the activated pigment transitions to the metarhodopsin II conformation, the Schiff base is hydrolyzed, and all-trans-retinal is reduced to all-trans-retinol by RDHs. Alternatively, some all-trans-retinal reacts with PE in the lipid bilayer of photoreceptor outer segments to form NRPE, which is transported by ABCA4 and then hydrolyzes to release PE and all-trans-retinal. The latter is subsequently reduced to all-trans-retinol. Within the RPE cell, all-trans-retinol is esterified by the enzyme lecithin retinol acyl transferase (LRAT) and is isomerized from the all-trans configuration to the 11-cis-retinol by RPE65. The alcohol is then oxidized by 11-cis-retinol dehydrogenase (11cRDH) to 11-cis-retinal. The bisretinoid synthesis pathway (orange) is initiated when NRPE, rather than hydrolyzing to all-trans-retinal and PE, reacts with a second molecule of retinaldehyde. A multi-step pathway leads to formation of the intermediate dihydropyridinium-A2PE. Automatic oxidation of dihydropyridinium-A2PE with loss of two hydrogens generates A2PE, the immediate precursor of A2E and loss of one hydrogen generates A2-DHP-PE; phosphate hydrolysis of the latter produces A2-DHP-E. A2E, lysoA2PE, and A2-GPE are produced from A2PE. Via an alternative pathway, all-trans-retinal dimer forms from the condensation of two all-trans-retinals. Reaction of the all-trans-retinal dimer with PE with formation of a protonated Schiff base linkage generates all-trans-retinal dimer-PE (atRALdi-PE), and phosphate hydrolysis of the latter yields all-trans-retinal dimer-ethanolamine (atRALdi-E).
Paper: Bisretinoid phospholipid and vitamin A aldehyde: shining a light. Hye Jin Kim, et al. J Lipid Res. 2021;62:100042. PMC7933493, F1
Pathway figure: Retinoid cycle of retina
